RHEA:23148: propionate kinase

Enzyme classification: EC 2.7.2.15, propionate kinase
Equation: propanoate + ATP = propanoyl phosphate + ADP
Left side:
- propanoate [propionate]: CHEBI:17272; formula C3H5O2, charge -1; SMILES CCC(=O)[O-]
- ATP [ATP(4−)]: CHEBI:30616; formula C10H12N5O13P3, charge -4; SMILES Nc1ncnc2c1ncn2[C@@H]1O[C@H](COP(=O)([O-])OP(=O)([O-])OP(=O)([O-])[O-])[C@@H](O)[C@H]1O
Right side:
- propanoyl phosphate [propanoyl phosphate(2−)]: CHEBI:58933; formula C3H5O5P, charge -2; SMILES CCC(=O)OP(=O)([O-])[O-]
- ADP [ADP(3−)]: CHEBI:456216; formula C10H12N5O10P2, charge -3; SMILES Nc1ncnc2c1ncn2[C@@H]1O[C@H](COP(=O)([O-])OP(=O)([O-])[O-])[C@@H](O)[C@H]1O
Reaction SMILES (left to right): CCC(=O)[O-].NC1=NC=NC2=C1N=CN2[C@@H]1O[C@H](COP(=O)([O-])OP(=O)([O-])OP(=O)([O-])[O-])[C@@H](O)[C@H]1O>>CCC(=O)OP(=O)([O-])[O-].NC1=NC=NC2=C1N=CN2[C@@H]1O[C@H](COP(=O)([O-])OP(=O)([O-])[O-])[C@@H](O)[C@H]1O
Status: approved, chemically balanced.
Gene Ontology function: GO:0008980 propionate kinase activity
Cross-references: EcoCyc PROPKIN-RXN; MetaCyc PROPKIN-RXN; KEGG R01353
Specific form of: a fatty acid + ATP = a fatty acyl phosphate + ADP (RHEA:60168)

Enzymes curated in Swiss-Prot (22 proteins, 18 organisms):
- Citrobacter freundii: pduW, Propionate kinase (B1VB81; by sequence model)
- Citrobacter koseri (strain ATCC BAA-895 / CDC 4225-83 / SGSC4696): pduW, Propionate kinase (A8AEL8; by sequence model); tdcD, Propionate kinase (A8AQ07; by sequence model)
- Citrobacter rodentium (strain ICC168) (Citrobacter freundii biotype 4280): pduW, Propionate kinase (D2TPS5; by sequence model)
- Edwardsiella piscicida: tdcD, Propionate kinase (D0ZE10; by sequence model)
- Enterobacter sp. (strain 638): tdcD, Propionate kinase (A4WEU0; by sequence model)
- Escherichia coli (strain K12): tdcD, Propionate kinase (P11868; by sequence model)
- Escherichia coli O157:H7: tdcD, Propionate kinase (Q8XAF1; by sequence model)
- Escherichia coli O6:H1 (strain CFT073 / ATCC 700928 / UPEC): tdcD, Propionate kinase (P59244; by sequence model)
- Escherichia fergusonii (strain ATCC 35469 / DSM 13698 / CCUG 18766 / IAM 14443 / JCM 21226 / LMG 7866 / NBRC 102419 / NCTC 12128 / CDC 0568-73): pduW, Propionate kinase (B7LTX5; by sequence model)
- Klebsiella pneumoniae subsp. pneumoniae (strain ATCC 700721 / MGH 78578): pduW, Propionate kinase (A6TDE9; by sequence model)
- Klebsiella variicola (strain 342) (Klebsiella pneumoniae): pduW, Propionate kinase (B5XUR6; by sequence model); tdcD, Propionate kinase (B5XVZ8; by sequence model)
- Salmonella agona (strain SL483): tdcD, Propionate kinase (B5F6P9; by sequence model)
- Salmonella paratyphi C (strain RKS4594): pduW, Propionate kinase (C0Q1L8; by sequence model)
- Salmonella typhi: tdcD, Propionate kinase (Q8Z3K5; by sequence model)
- Salmonella typhimurium (strain D23580): tdcD, Propionate kinase (C9XHG0; by sequence model)
- Salmonella typhimurium (strain LT2 / SGSC1412 / ATCC 700720): tdcD, Propionate kinase (O06961; by sequence model); pduW, Propionate kinase PduW (P74879; curator inference; PMID:12700259)
- Tolumonas auensis (strain DSM 9187 / NBRC 110442 / TA 4): pduW, Propionate kinase (C4LFE6; by sequence model)
- Yersinia enterocolitica serotype O:8 / biotype 1B (strain NCTC 13174 / 8081): tdcD, Propionate kinase (A1JIM9; by sequence model); pduW, Propionate kinase (A1JTT9; by sequence model)

Literature: PMID:16508089, PMID:12700259, PMID:16139298, PMID:9484901
